Organism: Wigglesworthia glossinidia brevipalpis

Sub-pathway: (S)-dihydroorotate from bicarbonate
Step 1 of 3: Carbamoyl phosphate synthase small chain, gene carA (WIGBR0240), UniProt Q8D3H7, EC 6.3.5.5
  hydrogencarbonate + L-glutamine + 2 ATP + H2O = carbamoyl phosphate + L-glutamate + 2 ADP + phosphate + 2 H(+) [RHEA:18633]
  L-glutamine + H2O = L-glutamate + NH4(+) [RHEA:15889]
  Evidence for the pathway: by sequence model
Step 2 of 3: Aspartate carbamoyltransferase catalytic subunit, gene pyrB (WIGBR4610), UniProt Q8D293, EC 2.1.3.2
  carbamoyl phosphate + L-aspartate = N-carbamoyl-L-aspartate + phosphate + H(+) [RHEA:20013]
  Function: Catalyzes the condensation of carbamoyl phosphate and aspartate to form carbamoyl aspartate and inorganic phosphate, the committed step in the de novo pyrimidine nucleotide biosynthesis pathway.
  Evidence for the pathway: by sequence model

Sub-pathway: orotate from (S)-dihydroorotate (quinone route)
Step 1 of 1: Dihydroorotate dehydrogenase (quinone), gene pyrD (WIGBR1310), UniProt Q8D370, EC 1.3.5.2
  (S)-dihydroorotate + a quinone = orotate + a quinol [RHEA:30187]
  Cofactors: FMN
  Location: Cell membrane; Peripheral membrane protein
  Function: Catalyzes the conversion of dihydroorotate to orotate with quinone as electron acceptor.
  Evidence for the pathway: by sequence model

Sub-pathway: UMP from orotate
Step 2 of 2: Orotidine 5'-phosphate decarboxylase, gene pyrF (WIGBR3630), UniProt Q8D2J1, EC 4.1.1.23
  orotidine 5'-phosphate + H(+) = UMP + CO2 [RHEA:11596]
  Evidence for the pathway: by sequence model

Pathway: UMP biosynthesis via de novo pathway (pyrimidine metabolism) in Wigglesworthia glossinidia brevipalpis.
